MNXR147947: 4-pyridoxate dehydrogenase

Reaction: Reduced acceptor (MNXM1102419) + 5-formyl-3-hydroxy-2-methylpyridine-4-carboxylate (MNXM35254) = 4-pyridoxate (MNXM1530) + Acceptor (MNXM8975)
Not balanced or not checked.
Compounds:
- Reduced acceptor (MNXM1102419; keggC:C00030)
- 5-formyl-3-hydroxy-2-methylpyridine-4-carboxylate (MNXM35254; chebi:140633), C8H6NO4, charge -1, SMILES CC1=NC=C(C=O)C(C(=O)[O-])=C1O
- 4-pyridoxate (MNXM1530; chebi:30959), C8H8NO4, charge -1, SMILES CC1=NC=C(CO)C(C(=O)[O-])=C1O
- Acceptor (MNXM8975; keggC:C00028)
EC numbers: 1.1.99.42 (4-pyridoxate dehydrogenase)

The same reaction in each source database:
- KEGG R02993: 4-Pyridoxate + Acceptor <=> 2-Methyl-3-hydroxy-5-formylpyridine-4-carboxylate + Reduced acceptor
